EC 1.1.1.322: (-)-endo-fenchol dehydrogenase (BRENDA)
Reaction: (-)-endo-fenchol + NAD(P)+ = (+)-fenchone + NAD(P)H + H+
Class: Oxidoreductases > Acting on the CH-OH group of donors > With NAD+ or NADP+ as acceptor
Synonyms: FDH, l-endo-fenchol dehydrogenase

Protein in Anethum foeniculum: studied in [Croteau 1980]
Natural substrates and products in Anethum foeniculum: (-)-endo-fenchol + NAD(P)+ -> (+)-fenchone + NAD(P)H + H+ [Croteau 1980]; leaves of Foeniculum vulgare catalysed the pyridine nudeoti-dedependen dehydrogenation of I-endo-fenchol to D-fenchone [Croteau 1980]
Cofactors in Anethum foeniculum: NAD(P)+ (FDH shows a slight preference for NAD+ over NADP+ as cofactor) [Croteau 1980]
KM in Anethum foeniculum: 0.04 mM for (-)-endo-fenchol (pH 8.0, 30°C) [Croteau 1980]
Source tissue in Anethum foeniculum: leaf [Croteau 1980]
Molecular weight in Anethum foeniculum: 89000 Da (gel filtration) [Croteau 1980]
pH optimum in Anethum foeniculum: 8 [Croteau 1980]
pH range in Anethum foeniculum: 7-9.2 (50% of maximal activity at pH 7.0 and pH 9.2) [Croteau 1980]
Temperature optimum in Anethum foeniculum: 30 °C (assay at) [Croteau 1980]
Storage in Anethum foeniculum: the partially purified enzyme is most stable in 50 mM sodium phosphate buffer, pH 8.0 [Croteau 1980]
Purification in Anethum foeniculum: native enzyme partially by gel filtration [Croteau 1980]
Names used in Anethum foeniculum: FDH [Croteau 1980]

References:
[Croteau 1980] Croteau, R.; Felton, N. Substrate specificity of monoterpenol dehydrogenases from Foeniculum vulgare and Tanacetum vulgare (1980), Phytochemistry, 19, 1343-1347.